Organism: Escherichia fergusonii (strain ATCC 35469 / DSM 13698 / CCUG 18766 / IAM 14443 / JCM 21226 / LMG 7866 / NBRC 102419 / NCTC 12128 / CDC 0568-73)

Sub-pathway: D-glycerate from galactarate
Step 2 of 3: 5-keto-4-deoxy-D-glucarate aldolase, gene garL (EFER_4366), UniProt B7LMV6, EC 4.1.2.20
  5-dehydro-4-deoxy-D-glucarate = 2-hydroxy-3-oxopropanoate + pyruvate [RHEA:27726]
  2-dehydro-3-deoxy-D-glucarate = 2-hydroxy-3-oxopropanoate + pyruvate [RHEA:10268]
  Cofactors: Mg(2+)
  Evidence for the pathway: by sequence model

Pathway: galactarate degradation (carbohydrate acid metabolism) in Escherichia fergusonii (strain ATCC 35469 / DSM 13698 / CCUG 18766 / IAM 14443 / JCM 21226 / LMG 7866 / NBRC 102419 / NCTC 12128 / CDC 0568-73).
